Organisms with evidence: Bacillus subtilis subsp. subtilis str. 168
Source: MetaCyc

Reactions in order:
1. glyphosate + oxygen + H2O => (aminomethyl)phosphonate + glyoxylate + hydrogen peroxide (EC 1.4.3.19)
   enzyme: glyphosate oxidase [Bacillus subtilis], encoded by thiO (BSU11670); cofactors: FAD; located in cytosol

Genes (1): thiO

Pathway name: glyphosate degradation II

Identifier: PWY-7806
Pathway class: Glyphosate Degradation
Linked pathways: (aminomethyl)phosphonate -> (aminomethyl)phosphonate degradation
Expected taxonomic range: Bacteria
